References for The Yeast Killer Toxin K1 (YKT-K1) Family (TC 1.C.6)

Ahmed, A., F. Sesti, N. Ilan, T.M. Shih, S.L. Sturley, and S.A.N. Goldstein. (1999). A molecular target for viral killer toxin: TOK1 potassium channels. Cell 99: 283-291.
Becker, B. and M.J. Schmitt. (2017). Yeast Killer Toxin K28: Biology and Unique Strategy of Host Cell Intoxication and Killing. Toxins (Basel) 9:.
Belda, I., J. Ruiz, A. Alonso, D. Marquina, and A. Santos. (2017). The Biology of Pichia membranifaciens Killer Toxins. Toxins (Basel) 9:.
de la Pena, P., F. Barros, S. Gascon, P.S. Lazo, and S. Ramos. (1981). The effect of yeast killer toxin on sensitive cells of the Saccharomyces cerevisiae. J. Biol. Chem. 256: 10420-10425.
Magliani, W., S. Conti, M. Gerloni, D. Bertolotti, and L. Polonelli. (1997). Yeast killer systems. Clin. Microbiol. Rev. 10: 369-400.
Martinac, B., H. Zhu, A. Kubalski, X. Zhou, M. Culbertson, H. Bussey, and C. King. (1990). Yeast K1 killer toxin forms ion channels in sensitive yeast spheroplasts and in artificial liposomes. Proc. Natl. Acad. Sci. USA 87: 6228-6232.
Santos, A., M. San Mauro, C. Abrusci, and D. Marquina. (2007). Cwp2p, the plasma membrane receptor for Pichia membranifaciens killer toxin. Mol. Microbiol. 64: 831-843.
Schmitt, M. and F. Breinig. (2002). The viral killer system in yeast: from molecular biology to application. FEMS Microbiol. Rev. 26: 257.
Vondrejs, V., B. Janderová, and L. Valásek. (1996). Yeast killer toxin K1 and its exploitation in genetic manipulations. Folia Microbiol (Praha) 41: 379-393.